Organism: Homo sapiens
Cofactors: 4Fe-4S
EC: 4.2.1.3

Reactions catalysed:
Citric acid => Isocitric acid
Citric acid <=> cis-Aconitic acid + Water
cis-Aconitic acid + Water <=> Isocitric acid
Carbon dioxide + Oxoglutaric acid => Citric acid

Function:
Catalyzes the isomerization of citrate to isocitrate via cis-aconitate (By similarity).

Enzyme or complex: Aconitate hydratase, mitochondrial (ACO2, UniProt Q99798)